Automatic matches of the figure's words to Homo sapiens gene names (unchecked): TRADD, MTOR, KEAP1, SIRT1, KIF9

Caption: Green line denotes stimulatory or inhibitory effect of luteolin, black line denotes stimulatory effect, and red line denotes inhibitory effect.
Paper: Regulation of Sirt1/Nrf2/TNF-α signaling pathway by luteolin is critical to attenuate acute mercuric chloride exposure induced hepatotoxicity. Daqian Yang, et al. Sci Rep. 2016;6:37157. PMC5112569, F6
Pathway figure: Regulation of Sirt1/Nrf2/TNFA signaling pathway by luteolin is critical to attenuate acute mercuric chloride exposure induced hepatotoxicity
